Reaction: S-Adenosyl-L-methionine + Mesaconate <-> Unknown + S-Adenosyl-L-homocysteine (SABIO-RK)
MetaNetX Reaction: MNXR172912

Also curated for: Saccharomyces cerevisiae EC 2.1.1.145 trans-aconitate 3-methyltransferase (PMID 11695919).